A compound

Properties:
* Formula: C19H24O5
* Exact mass: 332.1624
* Mol weight: 332.39

Reactions:
* Carlactone <=> this compound (R13560)
* this compound + S-Adenosyl-L-methionine <=> (11R)-Methyl carlactonoate + S-Adenosyl-L-homocysteine (R13561, EC 2.1.1.-)
* this compound <=> 5-Deoxystrigol (R13563)

Pathways:
* Carotenoid biosynthesis (map00906)
* Biosynthesis of secondary metabolites (map01110)

The compound described above: (11R)-Carlactonoic acid
KEGG compound C23076
Also called: (11R)-Carlactonoate

Cross-references:
* PubChem: 518520869
